Vehicle Emissions
Ovis aries, Comparative Toxicogenomics Database, MeSH D001335

Vehicle Emissions results in decreased activity of protein:
- PTGS2 (PMID 12163478)
